Curated chemical-gene interactions, Comparative Toxicogenomics Database
Organism: Homo sapiens

The compound results in decreased activity of protein:
- ACE2 (PMID 23678171)

Effects on cell and tissue processes:
- the compound results in decreased viral entry into host cell, in Kidney (PMID 23678171)

Compound: N-((4-(4-methylpiperazin-1-yl)phenyl)methyl)-1,2-oxazole-5-carboxamide (MeSH C583223)
